Reaction: 79 Beta hydroxy dodecanoic acid + 71 Beta hydroxy tetradecanoic acid + 37 Dodecanoyl-[acp] + 9 Octanoyl acyl carrier protein + 8 Octadecenoyl-ACP + 255 UDP-N-acetyl-alpha-D-galactosamine + 365 UDP-N-acetyl-alpha-D-glucosamine + 656 UDP-alpha-D-galactose + 18 dTDP-beta-L-rhamnose + 821 beta-D-glucose + 182 3-deoxy-D-manno-octulosonate + 14 Hexanoyl acyl carrier protein = 1000 Lps c + 1276 UDP + 68 dTDP + 68 acyl carrier protein
Not balanced or not checked.
Compounds:
- Beta hydroxy dodecanoic acid (MNXM1092603; biggM:bhdodec)
- Beta hydroxy tetradecanoic acid (MNXM1092604; biggM:bhtetdec)
- Dodecanoyl-[acp] (MNXM1092908; biggM:dodecacp)
- Octanoyl acyl carrier protein (MNXM1093477; biggM:octacp)
- Octadecenoyl-ACP (MNXM1093482; biggM:octeacp)
- UDP-N-acetyl-alpha-D-galactosamine (MNXM1100890; chebi:67138), C17H25N3O17P2, charge -2, SMILES CC(=O)N[C@H]1[C@@H](OP(=O)([O-])OP(=O)([O-])OC[C@H]2O[C@@H](N3C=CC(=O)NC3=O)[C@H](O)[C@@H]2O)O[C@H](CO)[C@H](O)[C@@H]1O
- UDP-N-acetyl-alpha-D-glucosamine (MNXM1104529; chebi:57705), C17H25N3O17P2, charge -2, SMILES CC(=O)N[C@H]1[C@@H](OP(=O)([O-])OP(=O)([O-])OC[C@H]2O[C@@H](N3C=CC(=O)NC3=O)[C@H](O)[C@@H]2O)O[C@H](CO)[C@@H](O)[C@@H]1O
- UDP-alpha-D-galactose (MNXM1104754; chebi:66914), C15H22N2O17P2, charge -2, SMILES O=C1C=CN([C@@H]2O[C@H](COP(=O)([O-])OP(=O)([O-])O[C@H]3O[C@H](CO)[C@H](O)[C@H](O)[C@H]3O)[C@@H](O)[C@H]2O)C(=O)N1
- dTDP-beta-L-rhamnose (MNXM1106112; chebi:57510), C16H24N2O15P2, charge -2, SMILES CC1=CN([C@H]2C[C@H](O)[C@@H](COP(=O)([O-])OP(=O)([O-])O[C@H]3O[C@@H](C)[C@H](O)[C@@H](O)[C@H]3O)O2)C(=O)NC1=O
- beta-D-glucose (MNXM1364060; chebi:15903), C6H12O6, charge 0, SMILES OC[C@H]1O[C@@H](O)[C@H](O)[C@@H](O)[C@@H]1O
- 3-deoxy-D-manno-octulosonate (MNXM734869; chebi:16064), C8H13O8, charge -1, SMILES O=C([O-])C(=O)C[C@@H](O)[C@@H](O)[C@H](O)[C@H](O)CO
- Hexanoyl acyl carrier protein (MNXM742037; biggM:hexacp), C17H31N2O8PS*, charge -1, SMILES [*]OP(=O)([O-])OCC(C)(C)C(O)C(=O)NCCC(=O)NCCSC(=O)CCCCC
- Lps c (MNXM1093314; biggM:lps)
- UDP (MNXM1102128; chebi:58223), C9H11N2O12P2, charge -3, SMILES O=C1C=CN([C@@H]2O[C@H](COP(=O)([O-])OP(=O)([O-])[O-])[C@@H](O)[C@H]2O)C(=O)N1
- dTDP (MNXM152; chebi:58369), C10H13N2O11P2, charge -3, SMILES CC1=CN([C@H]2C[C@H](O)[C@@H](COP(=O)([O-])OP(=O)([O-])[O-])O2)C(=O)NC1=O
- acyl carrier protein (named as in the source reaction)

The same reaction in each source database:
- BiGG: 0.068 Acyl carrier protein + 0.068 DTDP C10H13N2O11P2 + 1.276 UDP C9H11N2O12P2 + Lps c = 0.018 DTDP-L-rhamnose + 0.182 3-Deoxy-D-manno-2-octulosonate + 0.365 UDP-N-acetyl-D-glucosamine + 0.656 UDPgalactose + 0.821 D-Glucose + 0.255 UDP N acetyl D galactosamine C17H25N3O17P2 + 0.014 Hexanoyl acyl carrier protein + 0.009 Octanoyl acyl carrier protein + 0.037 Dodecanoyl-[acp] + 0.008 Octadecenoyl-ACP + 0.079 Beta hydroxy dodecanoic acid + 0.071 Beta hydroxy tetradecanoic acid

Names: LPS 1

Source identifiers: BiGG LPS_1
MetaNetX MNXR159454
